MNXR203288: reaction in the MetaNetX namespace

Reaction: 7beta,14,16-trihydroxyconfertifolin + 4-hydroxybenzoate + H(+) = dideacetyl astellolide B + H2O
Mass and charge balanced.
Compounds:
- 7beta,14,16-trihydroxyconfertifolin (MNXM1411842; chebi:231784), C15H22O5, charge 0, SMILES C[C@]1(CO)CCC[C@]2(CO)C3=C(C[C@@H](O)[C@@H]12)C(=O)OC3
- 4-hydroxybenzoate (MNXM164; chebi:17879), C7H5O3, charge -1, SMILES O=C([O-])C1=CC=C(O)C=C1
- H(+) (MNXM1; mnx:PROTON), H, charge 1, SMILES [H+]
- dideacetyl astellolide B (MNXM1411843; chebi:231785), C22H26O7, charge 0, SMILES C[C@]1(CO)CCC[C@]2(CO)C3=C(C[C@@H](OC(=O)C4=CC=C(O)C=C4)[C@@H]12)C(=O)OC3
- H2O (WATER; mnx:WATER), H2O, charge 0, SMILES [H]O[H]

The same reaction in each source database:
- Rhea 81071: 7beta,14,16-trihydroxyconfertifolin + 4-hydroxybenzoate + H(+) = dideacetyl astellolide B + H2O
